BIO4 (SGD:S000005340)
GO-CAM causal activity model. Organism: Saccharomyces cerevisiae S288C.

Annotated activities:
- BIO4 has dethiobiotin synthase activity [direct assay: PMID 10333520]
- BIO4 acts in biotin biosynthetic process [direct assay: PMID 10333520]
Other statements:
- BIO4 (located in cytoplasm) [sequence similarity: PMID 10333520]